MNXR156558: Lipopolysaccharide with a long O-antigenconsisting of 15 repeat unitsgroup O:59 export

Reaction: Periplasmic lipopolysaccharide group O:59 with a long O antigen polysaccharide (MNXM1092178) [side 1] = Periplasmic lipopolysaccharide group O:59 with a long O antigen polysaccharide (MNXM1092178) [side 2]
Mass and charge balanced. Transport between compartments.
Compounds:
- Periplasmic lipopolysaccharide group O:59 with a long O antigen polysaccharide (MNXM1092178; biggM:LPS59__L)

The same reaction in each source database:
- BiGG EX_LPS59__L_e (Lipopolysaccharide with a long O-antigenconsisting of 15 repeat unitsgroup O:59 export): Periplasmic lipopolysaccharide group O:59 with a long O antigen polysaccharide [model boundary] = Periplasmic lipopolysaccharide group O:59 with a long O antigen polysaccharide [extracellular]
- BiGG LPS59TL (Lipopolysaccharide with long O-antigen consisting of 25 repeat units group O:59 lpt translocase via ATP binding cassette): Periplasmic lipopolysaccharide group O:59 with a long O antigen polysaccharide [extracellular] = Periplasmic lipopolysaccharide group O:59 with a long O antigen polysaccharide [periplasm]
